Glycylpeptide N-tetradecanoyltransferase 2 (gene NMT2, UniProt O60551, HMDBP01580, locus 10p13); also called Myristoyl-CoA:protein N-myristoyltransferase 2, NMT 2, Peptide N-myristoyltransferase 2, Type II N-myristoyltransferase

Organism: Homo sapiens
Type: enzyme
EC: 2.3.1.97, 2.3.1.-
Location: Cytoplasm
General function: Involved in glycylpeptide N-tetradecanoyltransferase activity
Specific function: Adds a myristoyl group to the N-terminal glycine residue of certain cellular and viral proteins.
Domains: NMT (PF01233), NMT_C (PF02799)

Reactions
Tetradecanoyl-CoA+glycylpeptide = Coenzyme A+N-tetradecanoylglycylpeptide (experimental data)

Associated metabolites
Tetradecanoyl-CoA; Coenzyme A

Gene Ontology
Biological process: egress of virus within host cell; N-terminal protein myristoylation; protein lipoylation
Cellular component: cytosol; plasma membrane; Golgi apparatus
Function: transferase activity, transferring acyl groups other than amino-acyl groups; n-acyltransferase activity; acyltransferase activity; transferase activity, transferring acyl groups; transferase activity; catalytic activity; glycylpeptide n-tetradecanoyltransferase activity
Molecular function: catalytic activity; glycylpeptide N-tetradecanoyltransferase activity
Process: metabolic process; macromolecule metabolic process; n-terminal protein myristoylation; n-terminal protein lipidation; macromolecule modification; protein modification process; protein amino acid lipidation

References
PMID 15489334, PMID 19413330, PMID 15164054, PMID 9506952